RHEA:42312: adrenodoxin-NADP(+) reductase

Enzyme classification: EC 1.18.1.6, adrenodoxin-NADP(+) reductase
Equation: 2 reduced [adrenodoxin] + NADP(+) + H(+) = 2 oxidized [adrenodoxin] + NADPH
Left side:
- 2 x reduced [adrenodoxin]: GENERIC:9998; reactive part [2Fe-2S](1+) (CHEBI:33738)
- NADP(+) [NADP(3−)]: CHEBI:58349; formula C21H25N7O17P3, charge -3; SMILES NC(=O)c1ccc[n+]([C@@H]2O[C@H](COP(=O)([O-])OP(=O)([O-])OC[C@H]3O[C@@H](n4cnc5c(N)ncnc54)[C@H](OP(=O)([O-])[O-])[C@@H]3O)[C@@H](O)[C@H]2O)c1
- H(+) [hydron]: CHEBI:15378; formula H, charge 1; SMILES [H+]
Right side:
- 2 x oxidized [adrenodoxin]: GENERIC:9999; reactive part [2Fe-2S](2+) (CHEBI:33737)
- NADPH [NADPH(4−)]: CHEBI:57783; formula C21H26N7O17P3, charge -4; SMILES NC(=O)C1=CN([C@@H]2O[C@H](COP(=O)([O-])OP(=O)([O-])OC[C@H]3O[C@@H](n4cnc5c(N)ncnc54)[C@H](OP(=O)([O-])[O-])[C@@H]3O)[C@@H](O)[C@H]2O)C=CC1
Reaction SMILES (left to right): S1[Fe]S[Fe+]1.S1[Fe]S[Fe+]1.NC(=O)C1=CC=C[N+]([C@@H]2O[C@H](COP(=O)([O-])OP(=O)([O-])OC[C@H]3O[C@@H](N4C=NC5=C4N=CN=C5N)[C@H](OP(=O)([O-])[O-])[C@@H]3O)[C@@H](O)[C@H]2O)=C1.[H+]>>S1[Fe+]S[Fe+]1.S1[Fe+]S[Fe+]1.NC(=O)C1=CN([C@@H]2O[C@H](COP(=O)([O-])OP(=O)([O-])OC[C@H]3O[C@@H](N4C=NC5=C4N=CN=C5N)[C@H](OP(=O)([O-])[O-])[C@@H]3O)[C@@H](O)[C@H]2O)C=CC1
Status: approved, chemically balanced.
Cross-references: KEGG R10159; MetaCyc RXN-13685

Enzymes curated in Swiss-Prot (10 proteins, 10 organisms):
- Arabidopsis thaliana (Mouse-ear cress): MFDR, NADPH:adrenodoxin oxidoreductase, mitochondrial (Q8W3L1; experimental; PMID:13677469)
- Bos taurus (Bovine): FDXR, NADPH:adrenodoxin oxidoreductase, mitochondrial (P08165; experimental; PMID:7811729)
- Rattus norvegicus (Rat): Fdxr, NADPH:adrenodoxin oxidoreductase, mitochondrial (P56522; experimental; PMID:10525147)
- Saccharomyces cerevisiae (strain ATCC 204508 / S288c) (Baker's yeast): ARH1, Probable NADPH:adrenodoxin oxidoreductase, mitochondrial (P48360; experimental; PMID:9727014)
- Dictyostelium discoideum (Social amoeba): fdxr, Probable NADPH:adrenodoxin oxidoreductase, mitochondrial (Q54KG7; by similarity)
- Drosophila melanogaster (Fruit fly): dare, NADPH:adrenodoxin oxidoreductase, mitochondrial (Q9V3T9)
- Homo sapiens (Human): FDXR, NADPH:adrenodoxin oxidoreductase, mitochondrial (P22570; by similarity)
- Mus musculus (Mouse): Fdxr, NADPH:adrenodoxin oxidoreductase, mitochondrial (Q61578; by similarity)
- Salvelinus fontinalis (Brook trout) (Salmo fontinalis): fdxr, NADPH:adrenodoxin oxidoreductase, mitochondrial (P82861; by similarity)
- Schizosaccharomyces pombe (strain 972 / ATCC 24843) (Fission yeast): arh1, Probable NADPH:adrenodoxin oxidoreductase, mitochondrial (O59710; by similarity)

Literature: PMID:10369776, PMID:7811729, PMID:2924777, PMID:3011431, PMID:6766943, PMID:235468, PMID:4144106, PMID:13677469
